Predicted human protein complexes, hu.MAP 2.0, confidence level 4 of 5 (1 is the highest)

Complex 03807: AP5M1, AP5B1
Complex 03811: PLEKHA5, ITGB8, GINM1, INHBA, NMU
Complex 03815: SLCO1B1, BLZF1, USO1
Complex 03817: ZNRF2, WDR5B, GCNT4, RPIA, DHH
Complex 03818: MCRIP1, ATXN2L, NUFIP2, LSM12
Complex 03819: L3HYPDH, DIXDC1
Complex 03822: DNAJC8, ZNF207, HSBP1, TXLNA, TXLNG, TRIR, TMPO
Complex 03827: ROPN1L, RSPH14, RSPH3
Complex 03828: ASAP2, ASAP3, ASAP1
Complex 03829: C5orf24, CAB39L, STRADA, DTX3, CHFR
Complex 03830: IFNA1;IFNA13, IFNA21, IFNAR2, IFI44L, IFNA14, IFI44, IFNA6
Complex 03832: CCDC170, CFAP184, MIS18A, TRAF7, OIP5
Complex 03835: MIS18BP1, CCDC170, CFAP184, MIS18A, OIP5
Complex 03836: ACAT2, AIP
Complex 03838: TXNDC12, CCDC68, YARS2, TRUB2, FYCO1
Complex 03840: NFATC2IP, TCEA1, DLG3, DLG1
Complex 03845: MARCHF5, GALNT4, LAMP3, NEK6, NEK7
Complex 03847: LYPLA2, EIF2B1, ADI1
Complex 03848: TMEM184B, REN
Complex 03852: USP11, CDA
Complex 03853: CELSR3, RNF157, PSG11, PSG4, PSG8
Complex 03858: ASPDH, RNPEP, UAP1, TPPP
Complex 03859: MARVELD2, POMC, TTL
Complex 03861: PSME3IP1, RAB40AL, RAB40A, RAB40B, SPTB
Complex 03865: ZNF446, ZNF444, ZNF174, ZNF397
Complex 03870: PPP1R11, ASPSCR1, UBXN2B, UBXN2A, UBXN6, VCF1
Complex 03872: DCLRE1C, PRKAB1, PRKAG2, PRKAB2, PRKAG1, PRKAA1, PRKAA2
Complex 03874: ANKMY2, ADCY3, AGO4
Complex 03879: HLA-DRB1, HLA-DRB5, HLA-DRA
Complex 03880: PTGDS, CHN1, CHN2
Complex 03883: RMDN3, RMDN2
Complex 03885: SLC25A43, PROSER2, RDH13
Complex 03889: ASPSCR1, NSFL1C, VCPKMT, VCP
Complex 03892: LAPTM4A, FAM234B, FRMD5, ABCD4
Complex 03897: HEATR5A, ARFGAP1, INPPL1, PPM1A, PPM1B
Complex 03899: TMEM102, TNNC2, FABP4, GDF5, SNRK
Complex 03901: HSD17B8, IARS2, MOCOS, CBR4, PPAT
Complex 03903: SPTLC1, SPTLC2
Complex 03904: CDC42SE2, RHOQ
Complex 03906: CCDC6, LZTS3, C1S